Organism: Escherichia coli K-12
Assembly: Heteropentamer

Components:
pstA (Phosphate transport system permease protein PstA, UniProt P07654), 1 copy
pstB (Phosphate import ATP-binding protein PstB, UniProt P0AAH0), 2 copies
pstS (Phosphate-binding protein PstS, UniProt P0AG82), 1 copy
pstC (Phosphate transport system permease protein PstC, UniProt P0AGH8), 1 copy

Ligands: Phosphate (CHEBI:24838)
EC: 7.3.2.1
Rhea reactions: RHEA:24440
Evidence: biological system reconstruction evidence based on inference from background scientific knowledge used in manual assertion (ECO:0005547)
References: PMID 18634750, PMID 3881386

Complex: Phosphate ABC transporter complex
Complex Portal accession: CPX-4381
Also called: PstSCAB2 complex; PstSCAB complex

High affinity phosphate transporter. Member of the ATP-binding cassette (ABC) superfamily of transporters, prokaryote-type (PK-type) subfamily. Expressed by the pstSCAB-phoU operon which is induced in response to low levels of environmental phosphate. Sufficient Pi generates a signal through the PstSCAB2 transporter that leads to repression of this operon.

Properties: ATP-binding cassette (ABC) transporters are integral membrane proteins that actively transport molecules across the lipid membrane against a concentration gradient, using the energy derived from the hydrolysis of ATP. ABC transporters are composed of two transmembrane domains (TMDs) which are the integral membrane proteins and two nucleotide binding domain (NBDs) proteins associated with the TMDs on one side of the membrane. The TMDs form the transport channel and consist of several membrane-spanning alpha-helices. The NBDs bind and hydrolyse ATP. ATP binding induces conformational changes in the NBDs, forcing them into closer contact and forming the characteristic nucleotide sandwich dimer. This then causes a conformational change in the TMDs which results in the opening of the transport channel. The PK-type ABC transporters are importers that require additional periplasmic binding proteins to recruit substrates from the extracellular space and deliver them to the core transporter. Typically each component in PK-type ABC transporters is a separate protein, arising from an individual gene in an operon coding for the complete transporter.

Gene Ontology: ATPase-coupled phosphate ion transmembrane transporter activity (GO:0015415); ATP binding (GO:0005524); inorganic phosphate transmembrane transporter activity (GO:0005315); phosphate ion transmembrane transport (GO:0035435); ATP-binding cassette (ABC) transporter complex, substrate-binding subunit-containing (GO:0055052); phosphate ion binding (GO:0042301); membrane (GO:0016020)